Pathway figure: Targeted therapies, new lines of chemotherapies and cancer innate immunity
Paper: Oncogenic RAS in Cancers from the DNA Replication Stress and Senescence Perspective. Hervé Técher, et al. Cancers (Basel). 2024 Dec;16(23). PMC11640673, F4

Caption: Targeted therapies, new lines of chemotherapies and cancer innate immunity. (A) Targeted therapies in the context of RAS-driven cancers, aim for instance at targeting directly the mutated RAS oncogene or the broad RAS signaling pathway. AMG510 binds to KRASG12C mutation. TKIs (tyrosine kinase inhibitors) such as EGFRi or HER2i are also under development to block RAS signaling. This figure has been created with Biorender.com. (B) Advances in new therapeutics are aimed at increasing the DNA replication stress and at promoting inflammatory signaling. Genomic instability and inflammation being connected, it has been reported that the benefit brought by replication stress-inducers (ATRi or PARPi) is mediated through the cGAS-STING pathway and anti-cancer immunity. Questions marks (in red) highlight here that the molecular mechanism that leads to cytosolic DNA and micronuclei formation upon such treatments, and which activates cGAS is not yet understood. STING agonists are new molecules that can promote STING signaling and subsequent anti-cancer immunity. These new lines of therapies show promising results in combination (indicated by +/-) with conventional chemotherapies (platinum-based DNA damaging agents) or with immune-checkpoint inhibitors (anti-PD1 or anti-PD-L1). See main text for details and references
